Data on one enzyme class from the literature (BRENDA)
Reaction: L-valine + (S)-3-methyl-2-oxopentanoate = 3-methyl-2-oxobutanoate + L-isoleucine

Kagan, Z.S.; Dronov, A.S.; Kretovich, V.L. Separation of valine-glutamic aminotransferase from valine-isoleucine aminotransferase in pea sprouts (1967), Dokl. Akad. Nauk SSSR, 175, 1171-1174.
Organisms: Pisum sativum
Substrates and products: L-valine + (S)-3-methyl-2-oxopentanoate -> 3-methyl-2-oxobutanoate + L-isoleucine
Source tissue: sprout
Purification: partial

Yoneyama, H.; Hori, H.; Lim, S.J.; Murata, T.; Ando, T.; Isogai, E.; Katsumata, R. Isolation of a mutant auxotrophic for L-alanine and identification of three major aminotransferases that synthesize L-alanine in Escherichia coli (2011), Biosci. Biotechnol. Biochem., 75, 930-938.
Organisms: Escherichia coli
Function: physiological function (an alanine auxotroph (mutated in yfdZ) is isolated from a prototrophic double mutant deficient in AvtA and YfbQ by chemical mutagenesis; Escherichia coli synthesizes L-alanine by means of three aminotransferases, YfbQ, YfdZ, and AvtA; YfbQ contributes to most of the alanine aminotransferase activity in rich medium); physiological function (an alanine auxotroph (mutated in yfdZ) is isolated from a prototrophic double mutant deficient in AvtA and YfbQ, a novel alanine aminotransferase, by chemical mutagenesis; Escherichia coli synthesizes L-alanine by means of three aminotransferases, YfbQ, YfdZ, and AvtA; level of yfdZ expression in minimal medium is higher than in rich medium)
Expression: up-regulated (level of yfdZ expression in minimal medium is higher than in rich medium)

Enzyme: EC 2.6.1.32: valine-3-methyl-2-oxovalerate transaminase.
Class: Transferases > Transferring nitrogenous groups > Transaminases
Synonyms: alanine-valine transaminase, aminotransferase, valine-3-methyl-2-oxovalerate, valine-2-keto-methylvalerate aminotransferase, valine-isoleucine aminotransferase, valine-isoleucine transaminase, YfbQ, YfdZ
Yoneyama 2011, Protein: D2AFZ3
Yoneyama 2011, Names used: YfbQ (a novel aminotransferase); YfdZ (uncharacterized aminotransferase)